XMP biosynthesis via salvage pathway in Staphylococcus aureus (strain USA300)

Class: Purine metabolism

Sub-pathway: XMP from xanthine
Step 1 of 1: Xanthine phosphoribosyltransferase, gene xpt (SAUSA300_0386), UniProt Q2FJM8, EC 2.4.2.22
  XMP + diphosphate = xanthine + 5-phospho-alpha-D-ribose 1-diphosphate [RHEA:10800]
  Location: Cytoplasm
  Evidence for the pathway: by sequence model
